Stac (MGI:MGI:1201400)
GO-CAM causal activity model. Organism: Mus musculus.

Annotated activities:
- Stac acts causally upstream of or within cellular response to heat (occurs in lens) [direct assay: PMID 18755693]
- Stac acts causally upstream of or within regulation of voltage-gated calcium channel activity (occurs in myotube) [mutant phenotype: PMID 23818578]
- Stac acts causally upstream of or within muscle contraction (occurs in diaphragm) [mutant phenotype: PMID 23818578]
Other statements:
- Stac (located in T-tubule (part of flexor digitorum brevis)) [direct assay: PMID 23818578]